hapalindole H biosynthesis (MetaCyc pathway; reactions matched in BKMS-react)

- 3-[(Z)-2-isocyanoethenyl]-1H-indole synthase (EC 1.14.20.11): (2S)-3-(1H-indol-3-yl)-2-isocyanopropanoate + 2-oxoglutarate + O2 = 3-[(Z)-2-isocyanoethenyl]-1H-indole + succinate + 2 CO2 + H2O
   note: natural substrates
   ids: MetaCyc RXN-19268; BRENDA BR52405
- 3-geranyl-3-[(Z)-2-isocyanoethenyl]indole synthase (EC 2.5.1.146): geranyl diphosphate + 3-[(Z)-2-isocyanoethenyl]-1H-indole = 3-geranyl-3-[(Z)-2-isocyanoethenyl]-1H-indole + diphosphate
   note: natural substrates
   ids: MetaCyc RXN-19272; BRENDA BR52418
- L-tryptophan isonitrile synthase (EC 4.1.99.25): L-tryptophan + D-ribulose 5-phosphate = (2S)-3-(1H-indol-3-yl)-2-isocyanopropanoate + hydroxyacetone + formaldehyde + phosphate + H2O
   note: natural substrates
   ids: MetaCyc RXN-19264; BRENDA BR52464
- hapalindole H synthase (EC 5.5.1.31): 3-geranyl-3-[(Z)-2-isocyanoethenyl]-1H-indole = hapalindole H
   note: natural substrates
   ids: MetaCyc RXN-19281; BRENDA BR52374
Gene names in square brackets are Swiss-Prot proteins with that EC number.